Pathway figure: Dominant clade‐featured SARS‐CoV‐2 co‐occurring mutations reveal plausible epistasis: An in silico based hypothetical model
Paper: Dominant clade‐featured SARS‐CoV‐2 co‐occurring mutations reveal plausible epistasis: An in silico based hypothetical model. A. S. M. Rubayet Ul Alam, et al. J Med Virol. 2022 Mar;94(3):1035-1049. PMC8661685, F1

Caption: Schematic diagram of SARS‐CoV‐2 replication in the cell showcasing S, N, ORF3a, RdRp, NSP3, and 5′‐UTR based epistatic interactions. The replication cycle starts with the ACE2 receptor binding of the spike glycoprotein (S) as cornered at the top‐left and finishes with the exocytosis at the top‐right. The viruses which do not carry G‐, GH‐ and/or GR‐featured mutations in the S, N, ORF3a, RdRp, NSP3, and 5′‐UTR are denoted as the wild‐type where mutants contain those. The red and green color icons throughout the diagram, such as proteins, genome, and virion, represent the wild and mutant types, respectively. For a generalized virion, we used the blue color. Although this theme does not show the co‐infection of both types, which might occur on rare occasions, we showed the comparative epistatic effects side‐by‐side fashion during the whole replication cycle, making it easy to grasp. Related figure(s) for each protein are shown in the enclosed box. We used the “question” mark in a pathway and an explanatory box to mean the uncertainty or unknown effects of any mutant proteins/RNA structure. ACE2, angiotensin‐converting enzyme 2; ER, endoplasmic reticulum; ERGIC‐endoplasmic; RdRp, RNA dependent RNA polymerase; NSP14‐proof‐reading enzyme of SARS‐CoV‐2; SARS‐CoV‐2; severe acute respiratory syndrome coronavirus 2; 5′‐UTR, 5′‐untranslated region
